Pathway figure: SAMe and MTA inhibit Beta-catenin signaling in liver and colon cancer cells by multiple mechanisms
Paper: S-Adenosylmethionine and Methylthioadenosine Inhibit β-Catenin Signaling by Multiple Mechanisms in Liver and Colon Cancer. Tony W. H. Li, et al. Mol Pharmacol. 2015 Jan;87(1):77-86. PMC4279083, F8
Text mining of the figure suggests these Homo sapiens genes: CTNNB1, CBY1, GSK3A, FOXM1, GSK3B, FZD2, FZD9, AKT2, AKT3, YWHAQ, WNT2B, FZD8, WNT9A, WNT9B, WNT11, FZD5, FZD4, WNT8B, FZD10, FZD7, WNT4, WNT1, WNT10B, WNT16, WNT7B, WNT8A, AKT1, FZD3, FZD1, WNT10A, WNT5B, FZD6, WNT3, WNT5A, WNT6, WNT3A, WNT2, WNT7A

Caption: SAMe and MTA inhibit β-catenin signaling in liver and colon cancer cells by multiple mechanisms. (A) SAMe and MTA reduce the nuclear accumulation of β-catenin in colon or liver cancers containing mutations to the Wnt pathway. SAMe and MTA may attenuate one or more proposed mechanisms of β-catenin nuclear import and/or enhance β-catenin export. For nuclear import, SAMe and MTA may reduce the interaction of β-catenin to proteins that may aid its translocation to the nucleus, such as FoxM1, which contains a nuclear localization signal. Because SAMe and MTA can reduce AKT activity, it may reduce the phosphorylation of β-catenin at serine 552 and the nucleocytoplasmic transporter 14-3-3 to limit its nuclear import. SAMe and MTA may also potentially prevent β-catenin nuclear transport by disrupting its interaction with proteins of the nuclear pore complex. In addition, SAMe and MTA may enhance the export of β-catenin by enhancing Chibby and/or 14-3-3 to translocate to the nucleus, where, when phosphorylated by nuclear AKT, interact with β-catenin, leading to nuclear export of β-catenin/Chibby/14-3-3 complex. Nuclear AKT may be immune to the effects of exogenously added SAMe and MTA. These hypothetical schemes remain to be examined. (B) SAMe and MTA reduce β-catenin protein levels in colon and liver cancer cells with intact wild-type Wnt signaling. SAMe and MTA enhance GSK3β-mediated degradation of β-catenin by elevating the activity of PP2A (indicated by lower levels of phospho-PP2Ac at tyrosine 307, the inactive form). More active PP2A can dephosphorylate AKT (threonine 308), reduce its activity, and thus reduce AKT-mediated inactivation of GSK3β at serine 9. The dashed arrows represent the lack of kinase activity toward its target substrate.
